Data on one enzyme class from the literature (BRENDA) (part 4 of 11)
Reaction: alpha,alpha-trehalose + H2O = beta-D-glucose + alpha-D-glucose

Inhibitors (-) (continued):
- iodoacetamide (100 mM required for inhibition of more than 50%); Apis mellifera [Talbot 1975]
- K+ (0.5 M KCl, activity is 2fold lower); Escherichia coli [Horlacher 1996]
- K+ (10 mM, % loss of activity); Zunongwangia sp. [Cheng 2016]
- K+ (100 mM KCl, 65% inhibition of C-trehalase); Saccharomyces cerevisiae [Londesborough 1984]
- K+ (69% residual activity at 20 mM); Cicer arietinum [Kord 2013]
- KH2PO4 (10.32% residual activity at 200 mM); Cyberlindnera jadinii [Lahiri 2012]
- lactose (10 mM, 68% inhibition. Inhibitory effect is abolished by Ca2+); Trichocladium griseum [Cardello 1994]
- Li+ (12% residual activity at 20 mM); Cicer arietinum [Kord 2013]
- malate (37% residual activity at 20 mM); Cicer arietinum [Kord 2013]
- maltose (10 mM, 54% inhibition. Inhibitory effect is abolished by Ca2+); Trichocladium griseum [Cardello 1994]
- mandelonitrile; Diatraea saccharalis, Musca domestica, Spodoptera frugiperda, Tenebrio molitor [Silva 2006]
- mandelonitrile (competitive inhibition); Spodoptera frugiperda [Silva 2004]
- mandelonitrile (mixed-type non-competitive inhibitor); Tenebrio molitor [Gomez 2013]
- mannitol (competitive inhibitor, 8% residual activity at 20 mM); Cicer arietinum [Kord 2013]
- mannitol (partial); Frankia sp. [Lopez 1985]
- mannose; Frankia sp. [Lopez 1985]
- MDL 25 637 (i.e. 7-O-beta-D-glucopyranosyl-alpha-homojirimycin; potent, reversible, competitive, slow-binding nature); Dictyostelium discoideum [Temesvari 1997]
- MDL 25 637 (i.e. 7-O-beta-D-glucopyranosyl-alpha-homojirimycin; potent, time-dependent); Sus scrofa [Mohd 1990]
- metal chelators; [Humicola] grisea var. thermoidea, Mycothermus thermophilus, Thermochaetoides thermophila [Lucio-Eterovic 2005a]
- methyl beta-glucoside; Oryctolagus cuniculus [Nakano 1985]
- methyl-alpha-D-mannoside (linear competitive inhibitor); Tenebrio molitor [Gomez 2013]
- methyl-alpha-glucoside (slight inhibition of acid trehalase); [Humicola] grisea var. thermoidea, Mycothermus thermophilus [Lucio-Eterovic 2005a]
- methyl-alpha-glucoside (weak competitive inhibition); Spodoptera frugiperda [Silva 2004]
- methyl-alpha-mannoside (weak competitive inhibition); Spodoptera frugiperda [Silva 2004]
- Mg2+; Saccharomyces cerevisiae [Maicas 2016]
- Mg2+ (1 mM MgCl2, 30% inhibition); Rattus norvegicus [Sasajima 1975]
- Mg2+ (1.0 mM MgCl2, 13% loss of activity); Dictyostelium discoideum [Killick 1983]
- Mg2+ (moderate inhibitory level at 5 mM); Rhodothermus marinus [Jorge 2007]
- MgCl2 (20 mM, 60% residual activity); Beauveria bassiana [Liu 2011]
- MgCl2 (50 mM, C-trehalase, complete inhibition); Saccharomyces cerevisiae [Londesborough 1984]
- MgCl2 (over 90% inhibition at 10 mM); Nostoc punctiforme [Yoshida 2009]
- MgSO4 (57.02% residual activity at 2 mM); Cyberlindnera jadinii [Lahiri 2012]
- MgSO4 (over 90% inhibition at 20 mM); Nostoc punctiforme [Yoshida 2009]
- Mn2+ (moderate inhibitory level at 5 mM); Rhodothermus marinus [Jorge 2007]
- Mn2+ (weak); Lobosphaera sp. [Nakano 1994]
- MnCl2 (over 90% inhibition at 10 mM); Nostoc punctiforme [Yoshida 2009]
- Na+ (0.5 M NaCl, activity is 2fold lower); Escherichia coli [Horlacher 1996]
- Na+ (61% residual activity at 20 mM); Cicer arietinum [Kord 2013]
- NaCl (strong inhibition at 10 mM, treatment of cells leads to accumulation of trehalose); Nostoc punctiforme [Yoshida 2009]
- NEM (2 mM, 8.4% inhibition); Rattus norvegicus [Nakano 1977]
- NH4+; Medicago sativa [Wolska-Mitaszko 2005]
- NH4Cl (1 mM NH4Cl, 22% inhibition of extracellular enzyme, 27% inhibition of intracellular enzyme); Mycothermus thermophilus [Kadowaki 1996a]
- p-aminophenyl-beta-D-glucoside; Apis mellifera [Talbot 1975]
- p-nitrophenyl-beta-D-glucoside; Rhynchosciara americana, Apis mellifera [Terra 1978, Talbot 1975]
- PCMB (1 mM is required for inhibition of more than 50%); Apis mellifera [Talbot 1975]
- PCMB (1 mM, 30% inhibition); Rattus norvegicus [Sasajima 1975]
- PCMB (2 mM, 30.1% inhibition); Rattus norvegicus [Nakano 1977]
- phenyl-beta-D-glucoside; Apis mellifera [Talbot 1975]
- phloretin (inhibits the acid trehalase, inhibits the neutral trehalase in presence of 20 mM trehalose); [Humicola] grisea var. thermoidea, Mycothermus thermophilus [Lucio-Eterovic 2005a]
- phloretin (linear competitive inhibitor); Tenebrio molitor [Gomez 2013]
- phlorizin; Oryctolagus cuniculus, Diatraea saccharalis, Musca domestica, Spodoptera frugiperda, Tenebrio molitor [Nakano 1985, Galand 1984, Silva 2006]
- phlorizin (2 mM, 20% inhibition); Rattus norvegicus [Nakano 1977]
- phlorizin (2.4 mM); Sus scrofa [Yoneyama 1987]
- phlorizin (hyperbolic uncompetitive, binds only to enzyme-substrate complex); Spodoptera frugiperda [Silva 2004]
- phlorizin (i.e. glucose-phloretin, linear competitive inhibitor); Tenebrio molitor [Gomez 2013]
- phosphate; Saccharomyces cerevisiae [Biswas 1996]
- phosphate (Ca2+ abolishes inhibitory effect); Trichocladium griseum [Zimmermann 1990]
- Polyphosphate; Mycolicibacterium smegmatis [Carroll 2007]
- potassium glutamate (0.5 M KCl, activity is 2fold lower); Escherichia coli [Horlacher 1996]
- prunasin; Diatraea saccharalis, Musca domestica, Spodoptera frugiperda, Tenebrio molitor [Silva 2006]
- prunasin (competitive inhibition); Spodoptera frugiperda [Silva 2004]
- prunasin (i.e glucose-beta-mandelonitrile, linear competitive inhibitor); Tenebrio molitor [Gomez 2013]
- Salicin (competitive inhibition); Spodoptera frugiperda [Silva 2004]
- Salicin (linear competitive inhibitor); Tenebrio molitor [Gomez 2013]
- SDS (1.0%, 80% inhibition); Rattus norvegicus [Nakano 1977]
- sodium orthovanadate (80% inhibition at 10 mM); Mycolicibacterium smegmatis [Carroll 2007]
- succinate (41% residual activity at 20 mM); Cicer arietinum [Kord 2013]
- sucrose; Frankia sp., Apis mellifera [Lopez 1985, Talbot 1975]
- sucrose (10 mM, 54% inhibition. Inhibitory effect is abolished by Ca2+); Trichocladium griseum [Cardello 1994]
- sucrose (10 mM, 60% inhibition); Rattus norvegicus [Sasajima 1975]
- sucrose (25 mM, 33% inhibition; competitive); Lobosphaera sp. [Nakano 1994]
- sucrose (competitive); Oryctolagus cuniculus, Rhynchosciara americana, Amanita muscaria [Galand 1984, Terra 1978, Wisser 2000]
- trehazolin; Metarhizium anisopliae, Chironomus riparius, Sus scrofa [Zhao 2006, Cipolla 2014]
- trehazolin (specific inhibitor); Metarhizium anisopliae [Liu 2007]
- Tris; Oryctolagus cuniculus, Apis mellifera [Nakano 1985, Talbot 1975]
- Tris (10 mM, complete inhibition); Rattus norvegicus [Sasajima 1975]
- Tris (100 mM, 28% inhibition); Dictyostelium discoideum [Killick 1983]
- Tris (100 mM, 92% inhibition); Rattus norvegicus [Nakano 1977]
- Tris (3.8 mM, competitive); Sus scrofa [Yoneyama 1987]
- Tris (almost complete inhibition at 5 mM); Nostoc punctiforme [Yoshida 2009]
- Tris (competitive); Oryctolagus cuniculus, Rhynchosciara americana, Spodoptera frugiperda [Galand 1984, Terra 1978, Silva 2004]
- Urea (10 mM, 6% inhibition); Dictyostelium discoideum [Killick 1983]
- UTP (90% inhibition at 10 mM); Mycolicibacterium smegmatis [Carroll 2007]
- validamycin (competitive); Amanita muscaria [Wisser 2000]
- validamycin A; Arabidopsis sp., Escherichia coli [Müller 2001, Sakaguchi 2020]
- validamycin A (competitive); Termitoidae [Jin 2009]
- validamycin A (competitive inhibitor, 49% residual activity at 5 nM); Cicer arietinum [Kord 2013]
- validamycin A (inhibits the acid trehalase); Phaseolus vulgaris [Garcia 2005]
- validamycin A (potent, reversible, competitive, slow-binding nature); Dictyostelium discoideum [Temesvari 1997]
- validamycin A (potent, time-dependent); Sus scrofa [Mohd 1990]
- validamycin A (validamycin A binds at the active site with multiple hydrogen bonds); Helicoverpa armigera [Adhav 2018]
- validamycin B; Termitoidae [Jin 2009]
- validoxylamine; Rhodothermus sp. [Sakaguchi 2020]
- validoxylamine (enzyme Tre37A binding structure analysis. In the structure with the inhibitor, the active site is completely covered by a loop that corresponds to the lid loop of Nth1 and contains Glu and Tyr residues (EY residues)); Escherichia coli [Sakaguchi 2020]
- validoxylamine A; Escherichia coli, Termitoidae, Chironomus riparius, Sus scrofa [Gibson 2007, Jin 2009, Cipolla 2014]
- validoxylamine A (competitive inhibition); Enterobacter cloacae [Adhav 2019]
- validoxylamine A (complete inhibition); Bombyx mori [Ujita 2011]
- validoxylamine A (potent, time-dependent); Sus scrofa [Mohd 1990]
- validoxylamine B; Termitoidae [Jin 2009]
- Zn2+; Medicago sativa [Wolska-Mitaszko 2005]
- Zn2+ (1 mM, 50% residual activity for extracellular isoform, not inhibitory for intracellular isoform); Mycothermus thermophilus [Kadowaki 1996b]
- Zn2+ (1 mM, 80% loss of activity); Zunongwangia sp. [Cheng 2016]
- Zn2+ (95% inhibition at 5 mM); Rhodothermus marinus [Jorge 2007]
- Zn2+ (non-competitive inhibitor, 22% residual activity at 20 mM); Cicer arietinum [Kord 2013]
- ZnCl2 (0.1 mM, C-trehalase, complete inhibition); Saccharomyces cerevisiae [Londesborough 1984]
- ZnCl2 (1 mM, 10% loss of activity); Trichocladium griseum [Cardello 1994]
- ZnCl2 (20 mM, 40% residual activity); Beauveria bassiana [Liu 2011]
- ZnSO4 (10 mM, 34% inhibition); Ascaris suum [Dmitryjuk 2003]
- ZnSO4 (2.06% residual activity at 10 mM); Cyberlindnera jadinii [Lahiri 2012]

Ki:
- inhibition kinetics; Spodoptera frugiperda [Silva 2004]
- 0.00000066 mM for (1R,2R,3R,6S,7S,7aS)-3-(hydroxymethyl)-6-[[(2S,3R,4S,5S,6R)-3,4,5-trihydroxy-6-(hydroxymethyl)tetrahydro-2H-pyran-2-yl]oxy]hexahydro-1H-pyrrolizine-1,2,7-triol (pH not specified in the publication, temperature not specified in the publication); Chironomus riparius [Cardona 2010]
- 0.0000019 mM for validoxylamine A (55°C, pH 5.0); Enterobacter cloacae [Adhav 2019]
- 0.000003 mM for validamycin A (pH and temperature not specified in the publication); Helicoverpa armigera [Adhav 2018]
- 0.000004 mM for validamycin A (at pH 5.5 and 55°C); Cicer arietinum [Kord 2013]
- 0.000009 mM for 1-thiatrehazolin (at 37°C in sodium maleate buffer (75 mM, pH 5.5)); Escherichia coli [Gibson 2007]
- 0.00001 mM for validoxylamine A (at 37°C in sodium maleate buffer (75 mM, pH 5.5)); Escherichia coli [Gibson 2007]
- 0.000011 mM for (1R,2R,3R,6S,7S,7aS)-3-(hydroxymethyl)-6-[[(2S,3R,4S,5S,6R)-3,4,5-trihydroxy-6-(hydroxymethyl)tetrahydro-2H-pyran-2-yl]oxy]hexahydro-1H-pyrrolizine-1,2,7-triol (pH not specified in the publication, temperature not specified in the publication); Sus scrofa [Cardona 2010]
- 0.000012 mM for (1R,2R,3R,6S,7S,7aS)-3-(hydroxymethyl)-6-[[(2S,3R,4S,5S,6R)-3,4,5-trihydroxy-6-(hydroxymethyl)tetrahydro-2H-pyran-2-yl]oxy]hexahydro-1H-pyrrolizine-1,2,7-triol (pH not specified in the publication, temperature not specified in the publication); Escherichia coli [Cardona 2010]
- 0.000022 mM for (2S,3R,4S,5S,6R)-2-[[(2R,5R,6R,7R,7aR)-6,7-dihydroxy-5-(hydroxymethyl)hexahydro-1H-pyrrolizin-2-yl]oxy]-6-(hydroxymethyl)tetrahydro-2H-pyran-3,4,5-triol (pH not specified in the publication, temperature not specified in the publication); Chironomus riparius [Cardona 2010]
- 0.000045 mM for validamycin; Amanita muscaria [Wisser 2000]
- 0.000086 mM for (2S,3R,4S,5S,6R)-2-[[(2R,5R,6R,7R,7aR)-6,7-dihydroxy-5-(hydroxymethyl)hexahydro-1H-pyrrolizin-2-yl]oxy]-6-(hydroxymethyl)tetrahydro-2H-pyran-3,4,5-triol (pH not specified in the publication, temperature not specified in the publication); Escherichia coli [Cardona 2010]
- 0.00012 mM for casuarine (pH 6.5, 30°C); Chironomus riparius [Forcella 2010]
- 0.000138 mM for (2S,3R,4S,5S,6R)-2-[[(2R,5R,6R,7R,7aR)-6,7-dihydroxy-5-(hydroxymethyl)hexahydro-1H-pyrrolizin-2-yl]oxy]-6-(hydroxymethyl)tetrahydro-2H-pyran-3,4,5-triol (pH not specified in the publication, temperature not specified in the publication); Sus scrofa [Cardona 2010]
- 0.000157 mM for (2R,3R,4S,5R,6R)-2-[[(1R,2R,5R,6R,7R,7aR)-6,7-dihydroxy-1,5-bis(hydroxymethyl)hexahydro-1H-pyrrolizin-2-yl]oxy]-6-(hydroxymethyl)tetrahydro-2H-pyran-3,4,5-triol (pH not specified in the publication, temperature not specified in the publication); Chironomus riparius [Cardona 2010]
- 0.00059 mM for 7-deoxycasuarine (pH 6.5, 30°C); Chironomus riparius [Forcella 2010]
- 0.00139 mM for deoxynojirimycin (pH 6.5, 30°C); Chironomus riparius [Forcella 2010]
- 0.0028 mM for (2R,3R,4S,5R,6R)-2-[[(1R,2R,5R,6R,7R,7aR)-6,7-dihydroxy-1,5-bis(hydroxymethyl)hexahydro-1H-pyrrolizin-2-yl]oxy]-6-(hydroxymethyl)tetrahydro-2H-pyran-3,4,5-triol (pH not specified in the publication, temperature not specified in the publication); Escherichia coli [Cardona 2010]
- 0.0032 mM for validoxylamine A (pH 3.3, 37°C, versus trehalose); Termitoidae [Jin 2009]
- 0.00486 mM for castanospermine (pH 6.5, 30°C); Chironomus riparius [Forcella 2010]
- 0.0053 mM for (2R,3R,4R)-3,4-dihydroxy-2-(hydroxymethyl)pyrrolidine (pH 6.5, 30°C); Sus scrofa [Forcella 2010]
- 0.0067 mM for castanospermine (55°C, pH 7.4); Helicoverpa armigera [Ai 2018b]
- 0.008 mM for phloretin (at pH 6.0 and 30°C); Tenebrio molitor [Gomez 2013]
- 0.0093 mM for (2R,3R,4R)-3,4-dihydroxy-2-(hydroxymethyl)pyrrolidine (pH 6.5, 30°C); Chironomus riparius [Forcella 2010]
- 0.01 mM for (2R,3R,4S,5R,6R)-2-[[(1R,2R,5R,6R,7R,7aR)-6,7-dihydroxy-1,5-bis(hydroxymethyl)hexahydro-1H-pyrrolizin-2-yl]oxy]-6-(hydroxymethyl)tetrahydro-2H-pyran-3,4,5-triol (pH not specified in the publication, temperature not specified in the publication); Sus scrofa [Cardona 2010]
- 0.0103 mM for validoxylamine B (pH 3.3, 37°C, versus trehalose); Termitoidae [Jin 2009]
- 0.0117 mM for 7-deoxycasuarine (pH 6.5, 30°C); Sus scrofa [Forcella 2010]
- 0.0256 mM for (2R,3R,4R,5R)-3,4-dihydroxy-2-(hydroxymethyl)-5-methylpyrrolidine (pH 6.5, 30°C); Chironomus riparius [Forcella 2010]
- 0.033 mM for 7-homocasuarine (pH 6.5, 30°C); Chironomus riparius [Forcella 2010]
- 0.043 mM for methyl-alpha-D-mannoside (at pH 6.0 and 30°C); Tenebrio molitor [Gomez 2013]
- 0.0554 mM for (2R,3R,4R,5R)-3,4-dihydroxy-2-(hydroxymethyl)-5-methylpyrrolidine (pH 6.5, 30°C); Sus scrofa [Forcella 2010]
- 0.09 mM for phlorizin (pH 6.0, 30°C); Spodoptera frugiperda [Silva 2004]
- 0.107 mM for 7-homocasuarine (pH 6.5, 30°C); Sus scrofa [Forcella 2010]
- 0.21 mM for amygdalin (pH 6.0, 30°C); Spodoptera frugiperda [Silva 2004]
- 0.22 mM for amygdalin (at pH 6.0 and 30°C); Tenebrio molitor [Gomez 2013]
- 0.27 mM for validamycin B (pH 3.3, 37°C, versus trehalose); Termitoidae [Jin 2009]
- 0.4 mM for validamycin A (pH 3.3, 37°C, versus trehalose); Termitoidae [Jin 2009]
- 0.43 mM for prunasin (at pH 6.0 and 30°C); Tenebrio molitor [Gomez 2013]
- 0.5 mM for phlorizin (at pH 6.0 and 30°C); Tenebrio molitor [Gomez 2013]
- 0.55 mM for Tris (pH 6.0, 30°C); Spodoptera frugiperda [Silva 2004]
- 0.92 mM for prunasin (pH 6.0, 30°C); Spodoptera frugiperda [Silva 2004]
- 1.14 mM for mandelonitrile (pH 6.0, 30°C); Spodoptera frugiperda [Silva 2004]
- 1.4 mM for glucono-delta-lactone (at pH 6.0 and 30°C); Tenebrio molitor [Gomez 2013]
- 15 mM for sucrose; Amanita muscaria [Wisser 2000]
- 19 mM for Salicin (pH 6.0, 30°C); Spodoptera frugiperda [Silva 2004]
- 190 mM for Salicin (at pH 6.0 and 30°C); Tenebrio molitor [Gomez 2013]
- 6.2 mM for methyl-alpha-mannoside (pH 6.0, 30°C); Spodoptera frugiperda [Silva 2004]
- 7 mM for D-glucose (at 65°C, in 50 mM Bis/Tris/propane-HCl buffer (pH 6.5)); Rhodothermus marinus [Jorge 2007]
- 7 mM for Zn2+ (at pH 5.5 and 55°C); Cicer arietinum [Kord 2013]
- 89 mM for methyl-alpha-glucoside (pH 6.0, 30°C); Spodoptera frugiperda [Silva 2004]
- 9 mM for mannitol (at pH 5.5 and 55°C); Cicer arietinum [Kord 2013]

IC50:
- the concentrations of validoxylamine A, validoxylamine B, validamycin A and validamycin B required for 50% inhibition IC50 of termites trehalase are 14.73 mg/l, 20.80 mg/l, 3.17 x 103 mg/l, and 2.24 x 103 mg/l, respectively; Termitoidae [Jin 2009]
- 0.0000075 mM for validoxylamine A (55°C, pH 5.0); Enterobacter cloacae [Adhav 2019]
- 0.000013 mM for trehazolin (in 20 mM MES buffer, pH 5.5, at 30°C); Metarhizium anisopliae [Zhao 2006]
- 0.000013 mM for trehazolin (native enzyme, in 20 mM MES, pH 6.0, at 30°C); Metarhizium anisopliae [Liu 2007]
- 0.000019 mM for trehazolin (recombinant enzyme, in 20 mM MES, pH 6.0, at 30°C); Metarhizium anisopliae [Liu 2007]
- 0.00025 mM for casuarine (pH 6.5, 30°C); Chironomus riparius [Forcella 2010]
- 0.0012 mM for 7-deoxycasuarine (pH 6.5, 30°C); Chironomus riparius [Forcella 2010]
- 0.00283 mM for 1-deoxynojirimycin (at pH 6.9 and 30°C); Chironomus riparius [Cipolla 2014]
- 0.00283 mM for deoxynojirimycin (pH 6.5, 30°C); Chironomus riparius [Forcella 2010]
- 0.00596 mM for 1-deoxynojirimycin (at pH 6.9 and 30°C); Sus scrofa [Cipolla 2014]
- 0.0061 mM for 1,2-bis((2R,3R,4R,5S)-3,4,5-trihydroxy-2-(hydroxymethyl)piperidin-1-yl)ethane-1,2-dione (at pH 6.9 and 30°C); Chironomus riparius [Cipolla 2014]
- 0.00993 mM for castanospermine (pH 6.5, 30°C); Chironomus riparius [Forcella 2010]
- 0.0106 mM for (2R,3R,4R)-3,4-dihydroxy-2-(hydroxymethyl)pyrrolidine (pH 6.5, 30°C); Sus scrofa [Forcella 2010]
- 0.011 mM for 1,4-bis((2R,3R,4R,5S)-3,4,5-trihydroxy-2-(hydroxymethyl)piperidin-1-yl)butane-1,4-dione (at pH 6.9 and 30°C); Chironomus riparius [Cipolla 2014]
- 0.019 mM for (2R,3R,4R)-3,4-dihydroxy-2-(hydroxymethyl)pyrrolidine (pH 6.5, 30°C); Chironomus riparius [Forcella 2010]
- 0.0215 mM for 7-deoxycasuarine (pH 6.5, 30°C); Sus scrofa [Forcella 2010]
- 0.024 mM for 1,2-bis((2R,3R,4R,5S)-3,4,5-trihydroxy-2-(hydroxymethyl)piperidin-1-yl)ethane-1,2-dione (at pH 6.9 and 30°C); Sus scrofa [Cipolla 2014]
- 0.0524 mM for (2R,3R,4R,5R)-3,4-dihydroxy-2-(hydroxymethyl)-5-methylpyrrolidine (pH 6.5, 30°C); Chironomus riparius [Forcella 2010]
- 0.0655 mM for 7-homocasuarine (pH 6.5, 30°C); Chironomus riparius [Forcella 2010]
- 0.076 mM for 1,4-bis((2R,3R,4R,5S)-3,4,5-trihydroxy-2-(hydroxymethyl)piperidin-1-yl)butane-1,4-dione (at pH 6.9 and 30°C); Sus scrofa [Cipolla 2014]
- 0.1108 mM for (2R,3R,4R,5R)-3,4-dihydroxy-2-(hydroxymethyl)-5-methylpyrrolidine (pH 6.5, 30°C); Sus scrofa [Forcella 2010]
- 0.214 mM for 7-homocasuarine (pH 6.5, 30°C); Sus scrofa [Forcella 2010]
- 0.223 mM for 1,3-bis((2R,3R,4R,5S)-3,4,5-trihydroxy-2-(hydroxymethyl)piperidin-1-yl)propane-1,3-dione (at pH 6.9 and 30°C); Chironomus riparius [Cipolla 2014]

KM:
- Km of neutral and acid trehalase at different temperatures and pH values; Mycothermus thermophilus, [Humicola] grisea var. thermoidea [Lucio-Eterovic 2005a]
- kinetics; Spodoptera frugiperda, Termitoidae [Silva 2004, Jin 2009]
- trehalase from dormant spores shows a deviation from the Michaelis-Menten equation; Phycomyces blakesleeanus [van Assche 1975]
- 0.0109 mM for trehalose (in 50 mM acetate buffer, pH 4.6, at 30°C); Schizosaccharomyces pombe [Vicente-Soler 2007]
- 0.031 mM for trehalose (pH 3.3, 37°C); Termitoidae [Jin 2009]
- 0.06 mM for alpha,alpha-trehalose (mutant R222A/R287A, pH 7.0, 30°C); Spodoptera frugiperda [Silva 2010]
- 0.109 mM for alpha,alpha-trehalose (pH 6.3, 37°C); Phaseolus vulgaris [Garcia 2005]
- 0.13 mM for trehalose; Galleria mellonella [Kalf 1958]
- 0.156 mM for trehalose; Rhodothermus marinus [Jorge 2008]
- 0.16 mM for alpha,alpha-trehalose (signal sequenceless TreA); Escherichia coli [Uhland 2000]
- 0.16 mM for trehalose (at 65°C, in 50 mM Bis/Tris/propane-HCl buffer (pH 6.5)); Rhodothermus marinus [Jorge 2007]
- 0.2 mM for alpha,alpha-trehalose (pH 4.5, 45°C); Rhizopus microsporus var. rhizopodiformis [de Aquino 2005]
- 0.22 mM for alpha,alpha-trehalose (mutant E520A, pH 7.0, 30°C); Spodoptera frugiperda [Silva 2010]
- 0.22 mM for alpha,alpha-trehalose (mutant R287A, pH 7.0, 30°C); Spodoptera frugiperda [Silva 2010]
- 0.22 mM for trehalose; Bombyx mori [Egorova 1991]
- 0.27 mM for trehalose (at 88°C, in 50 mM Bis/Tris/propane-HCl buffer (pH 6.5)); Rhodothermus marinus [Jorge 2007]
- 0.3 mM for alpha,alpha-trehalose (wild-type, pH 7.0, 30°C); Spodoptera frugiperda [Silva 2010]
- 0.31 mM for alpha,alpha-trehalose (periplasmic TreA); Escherichia coli [Uhland 2000]
- 0.35 mM for alpha,alpha-trehalose (pH 5.4, 37°C, recombinant protein with N-terminal His-tag); Bombyx mori [Ujita 2011]
- 0.3793 mM for alpha,alpha-trehalose (mutant enzyme Y227H/R442G, 50°C, pH 6.0); Zunongwangia sp. [Cheng 2016]
- 0.38 mM for alpha,alpha-trehalose; Amanita muscaria [Wisser 2000]
- 0.41 mM for trehalose (at 37°C in sodium maleate buffer (75 mM, pH 5.5)); Escherichia coli [Gibson 2007]
- 0.43 mM for alpha,alpha-trehalose (at pH 6.0 and 30°C); Tenebrio molitor [Gomez 2013]
- 0.4317 mM for alpha,alpha-trehalose (mutant enzyme R442G, 50°C, pH 6.5); Zunongwangia sp. [Cheng 2016]
- 0.44 mM for alpha,alpha-trehalose (pH 5.5, 30°C); Chironomus riparius [Forcella 2010]
- 0.44 mM for trehalose (soluble trehalase P II, inacetate buffer, pH 5.5, at 30°C); Bombyx mori [Huang 2006]
- 0.45 mM for alpha,alpha-trehalose (mutant R169A, pH 7.0, 30°C); Spodoptera frugiperda [Silva 2010]
- 0.47 mM for alpha,alpha-trehalose (isozyme SfTre1); Spodoptera frugiperda [Silva 2009]
- 0.47 mM for alpha,alpha-trehalose (pH 6.0, 30°C); Spodoptera frugiperda [Silva 2004]
- 0.48 mM for alpha,alpha-trehalose (pH 6.5, 30°C); Chironomus riparius [Forcella 2010]
- 0.5 mM for alpha,alpha-trehalose (pH 5.5, 30°C, immobilized enzyme); Escherichia coli [Martins 2006]
- 0.5 mM for trehalose; Saccharomyces cerevisiae, Halorhodospira halochloris [Kelly 1976, Herzog 1990]
- 0.52 mM for alpha,alpha-trehalose (pH 7.5, 30°C); Chironomus riparius [Forcella 2010]
- 0.52 mM for trehalose; Neurospora crassa [Bharadwaj 1999]
- 0.52 mM for trehalose (recombinant enzyme, in 50 mM sodium phosphate buffer, pH 6.6, with 0.01% Triton X-100, at 35°C); Apis mellifera [Lee 2007]
- 0.57 mM for trehalose; Thermomyces lanuginosus [Bharadwaj 1999]
- 0.6 mM for trehalose; Lobosphaera sp. [Nakano 1994]
- 0.63 mM for trehalose (presence of Ca2+); Thermochaetoides thermophila [De Almeida 1999]
- 0.66 mM for alpha,alpha-trehalose; Apis mellifera [Lee 2001]
- 0.666 mM for trehalose; Drosophila melanogaster [Bargiello 1980]
- 0.67 mM for trehalose; Rhynchosciara americana [Terra 1978]
- 0.7194 mM for alpha,alpha-trehalose (mutant enzyme Y227H, 50°C, pH 6.5); Zunongwangia sp. [Cheng 2016]
- 0.8 mM for trehalose (extracellular enzyme); Blastobotrys adeninivorans [Buettner 1992]
- 0.86 mM for alpha,alpha-trehalose (pH 5.5, 60°C); Trichocladium griseum [Cardello 1994]
- 0.89 mM for trehalose; Apis mellifera [Talbot 1975]
- 0.9 mM for trehalose (cell wall-bound enzyme); Blastobotrys adeninivorans [Buettner 1992]
- 0.99 mM for alpha,alpha-trehalose (wild type enzyme, 50°C, pH 6.5); Zunongwangia sp. [Cheng 2016]
- 1 mM for alpha,alpha-trehalose (mutant D322A, pH 7.0, 30°C); Spodoptera frugiperda [Silva 2010]
- 1 mM for trehalose (intracellular enzyme); Blastobotrys adeninivorans [Buettner 1992]
- 1.11 mM for alpha,alpha-trehalose; Metarhizium anisopliae [Small 2004]
- 1.2 mM for trehalose; Dictyostelium discoideum [Killick 1983]
- 1.32 mM for alpha,alpha-trehalose (pH 5.5, 30°C, soluble enzyme); Escherichia coli [Martins 2006]
- 1.34 mM for alpha,alpha-trehalose; Metarhizium anisopliae [Small 2004]
- 1.34 mM for alpha,alpha-trehalose (pH and temperature not specified in the publication); Helicoverpa armigera [Adhav 2018]
- 1.37 mM for alpha,alpha-trehalose; Metarhizium anisopliae [Small 2004]
- 1.4 mM for trehalose (V-trehalase); Saccharomyces cerevisiae [Londesborough 1984]

Enzyme: EC 3.2.1.28: alpha,alpha-trehalase.

References:
[Yoneyama 1987] Yoneyama, Y. Purification and properties of detergent-solubilized pig kidney trehalase (1987), Arch. Biochem. Biophys., 255, 168-175.
[Lopez 1985] Lopez, M.F.; Torrey, J.G. Purification and properties of trehalase in Frankia ArI3 (1985), Arch. Microbiol., 143, 209-215.
[Nakano 1985] Nakano, M.; Sacktor, B. Isolation and characterization of four forms of trehalase from rabbit kidney cortex (1985), J. Biochem., 97, 1329-1335.
[Galand 1984] Galand, G. Purification and characterization of kidney and intestinal brush-border membrane trehalases from the rabbit (1984), Biochim. Biophys. Acta, 789, 10-19.
[Bharadwaj 1999] Bharadwaj, G.; Maheshwari, R. A comparison of thermal characteristics and kinetic parameters of trehalase from a thermophilic and a mesophilic fungus (1999), FEMS Microbiol. Lett., 181, 187-193.
[Londesborough 1984] Londesborough, J.; Varimo, K. Characterization of two trehalases in baker's yeast (1984), Biochem. J., 219, 511-518.
[Killick 1983] Killick, K.A. Trehalase from the cellular slime mold Dictyostelium discoideum: purification and characterization of the homogeneous enzyme from myxamoebae (1983), Arch. Biochem. Biophys., 222, 561-573.
[Bargiello 1980] Bargiello, T.A.; Grossfield, J. Electrophoretic purification of soluble trehalase from Drosophila melanogaster by selective unstacking (1980), Anal. Biochem., 101, 131-137.
[Terra 1978] Terra, W.R.; Ferreira, C.; De Bianchi, A.G. Physical properties and Tris inhibition of an insect trehalase and a thermodynamic approach to the nature of its active site (1978), Biochim. Biophys. Acta, 524, 131-141.
[Nakano 1977] Nakano, M.; Sumi, Y.; Miyakawa, M. Purification and properties of trehalase from rat intestinal mucosal cells (1977), J. Biochem., 81, 1041-1049.
[Kelly 1976] Kelly, P.J.; Catley, B.J. A purification of trehalase from Saccharomyces cerevisiae (1976), Anal. Biochem., 72, 353-358.
[Talbot 1975] Talbot, B.G.; Muir, J.G.; Huber, R.E. Properties of a free and a solubilized form of bound alpha,alpha-trehalase purified from honey bee thorax (1975), Can. J. Biochem., 53, 1106-1117.
[Sasajima 1975] Sasajima, K.; Kawachi, T.; Sato, S.; Sugimura, T. Purification and properties of alpha,alpha-trehalase from the mucosa of rat small intestine (1975), Biochim. Biophys. Acta, 403, 139-146.
[van Assche 1975] van Assche, J.A.; Carlier, A.R. Some properties of trehalase from Phycomyces blakesleeanus (1975), Biochim. Biophys. Acta, 391, 154-161.
[Kalf 1958] Kalf, G.F.; Rieder, S.V. The purification and properties of trehalase (1958), J. Biol. Chem., 230, 691-698.
[Kadowaki 1996a] Kadowaki, M.K.; de Lourdes Polizeli, M.; Terenzi, H.F.; Jorge, J.A. Characterization of trehalase activities from the thermophilic fungus Scytalidium thermophilum (1996), Biochim. Biophys. Acta, 1291, 199-205.
[Biswas 1996] Biswas, N.; Ghosh, A.K. Characterization of an acid trehalase of Saccharomyces cerevisiae present in trehalase-sucrase aggregate (1996), Biochim. Biophys. Acta, 1290, 95-100.
[Temesvari 1997] Temesvari, L.A.; Cotter, D.A. Trehalase of Dictyostelium discoideum: inhibition by amino-containing analogs of trehalose and affinity purification (1997), Biochimie, 79, 229-239.
[Mohd 1990] Mohd, H.; Honek, S.; Honek, J.F. Time-dependent inhibition of porcine kidney trehalase by aminosugars (1990), FEBS Lett., 262, 359-362.
[Buettner 1992] Buettner, R.; Birnbaum, D. Purification and characterization of trehalase from the yeast Arxula adeninivorans (1992), Zentralbl. Mikrobiol., 147, 291-296.
[Egorova 1991] Egorova, T.A.; Khomidov, K.S. Purification and properties of membrane-bound trehalase from silkworm eggs (1991), Biokhimiya, 56, 1374-1384.
[Zimmermann 1990] Zimmermann, A.L.S.; Terenzi, H.F.; Jorge, J.A. Purification and properties of an extracellular conidial trehalase from Humicola grisea var. thermoidea (1990), Biochim. Biophys. Acta, 1036, 41-46.
[De Almeida 1999] De Almeida, E.M.; de Lourdes Polizeli, M.; Terenzi, H.F.; Jorge, J.A. Biochemical characterization of a Ca2+-dependent acid trehalase activity from the thermophilic fungus Chaetomium thermophilum var. coprophilum (1999), FEMS Microbiol. Lett., 171, 11-15.
[Horlacher 1996] Horlacher, R.; Uhland, K.; Klein, W.; Ehrmann, M.; Boos, W. Characterization of a cytoplasmic trehalase of Escherichia coli (1996), J. Bacteriol., 178, 6250-6257.
[Nakano 1994] Nakano, H.; Moriwaki, M.; Washino, T.; Kino, T.; Yoshizumi, H.; Kitahara, S. Purification and some properties of a trehalase from a green alga, Lobosphaera sp. (1994), Biosci. Biotechnol. Biochem., 58, 1430-1434.
[Herzog 1990] Herzog, R.M.; Galinski, E.A.; Trueper, H.G. Degradation of the compatible solute trehalose in Ectothiorhodospira halochloris: isolation and characterization of trehalase (1990), Arch. Microbiol., 153, 600-606.
[Lee 2001] Lee, J.H.; Tsuji, M.; Nakamura, M.; Nishimoto, M.; Okuyama, M.; Mori, H.; Kimura, A.; Matsui, H.; Chiba, S. Purification and identification of the essential ionizable groups of honeybee, Apis mellifera L., trehalase (2001), Biosci. Biotechnol. Biochem., 65, 2657-2665.
[Dmitryjuk 2003] Dmitryjuk, M.; Zoltowska, K. Purification and characterization of acid trehalase from muscle of Ascaris suum (Nematoda) (2003), Comp. Biochem. Physiol. B, 136, 61-69.
[Small 2004] Small, C.L.; Donaldson, N.; Bidochka, M.J. Nucleotide sequence variation does not relate to differences in kinetic properties of neutral trehalase from the insect pathogenic fungus Metarhizium anisopliae (2004), Curr. Microbiol., 48, 428-434.
[Uhland 2000] Uhland, K.; Mondigler, M.; Spiess, C.; Prinz, W.; Ehrmann, M. Determinants of translocation and folding of TreF, a trehalase of Escherichia coli (2000), J. Biol. Chem., 275, 23439-23445.
[Wisser 2000] Wisser, G.; Guttenberger, M.; Hampp, R.; Nehls, U. Identification and characterization of an extracellular acid trehalase from the ectomycorrhizal fungus Amanita muscaria (2000), New Phytol., 146, 169-175.
[Müller 2001] Müller, J.; Aeschbacher, R.A.; Wingler, A.; Boller, T.; Wiemken, A. Trehalose and trehalase in Arabidopsis (2001), Plant Physiol., 125, 1086-1093.
[Wolska-Mitaszko 2005] Wolska-Mitaszko, B.; Molestak, E.; Malek, W. Properties of trehalase from different organs of alfalfa, Medicago sativa (2005), Acta Physiol. Plant., 27, 53-60.
[Lucio-Eterovic 2005a] Lucio-Eterovic, A.K.B.; Jorge, J.A.; Polizeli, M.de L.T.M.; Terenzi, H.F. Biochemical characterisation of the trehalase of thermophilic fungi: an enzyme with mixed properties of neutral and acid trehalase (2005), Biochim. Biophys. Acta, 1723, 201-207.
[Silva 2006] Silva, M.C.P.; Terra, W.R.; Ferreira, C. Absorption of toxic beta-glucosides produced by plants and their effects on tissue trehalase from insects (2006), Comp. Biochem. Physiol. B, 143, 367-373.
[Martins 2006] Martins, A.S.; Peixoto, D.; Paiva, L.M.C.; Panek, A.D.; Paiva, C.L.A. A simple method for obtaining reusable reactors containing immobilized trehalase: characterization of a crude trehalase preparation immobilized on chitin particles (2006), Enzyme Microb. Technol., 38, 486-492.
[de Aquino 2005] de Aquino, A.C.M.; Peixoto-Nogueira, S.C.; Jorge, J.A.; Terenzi, H.F.; Polizeli, M.de L. Characterization of an acid trehalase produced by the thermotolerant fungus Rhizopus microsporus var. rhizopodiformis: biochemical properties and immunochemical localisation (2005), FEMS Microbiol. Lett., 251, 169-175.
[Silva 2004] Silva, M.C.P.; Terra, W.R.; Ferreira, C. The role of carboxyl, guanidine and imidazole groups in catalysis by a midgut trehalase purified from an insect larvae (2004), Insect Biochem. Mol. Biol., 34, 1089-1099.
[Garcia 2005] Garcia, N.A.T.; Iribarne, C.; Lopez, M.; Herrera-Cervera, J.A.; Lluch, C. Physiological implications of trehalase from Phaseolus vulgaris root nodules: partial purification and characterization (2005), Plant Physiol. Biochem., 43, 355-361.
[Gibson 2007] Gibson, R.P.; Gloster, T.M.; Roberts, S.; Warren, R.A.; Storch de Gracia, I.; Garcia, A.; Chiara, J.L.; Davies, G.J. Molecular basis for trehalase inhibition revealed by the structure of trehalase in complex with potent inhibitors (2007), Angew. Chem., 46, 4115-4119.
[Lee 2007] Lee, J.H.; Saito, S.; Mori, H.; Nishimoto, M.; Okuyama, M.; Kim, D.; Wongchawalit, J.; Kimura, A.; Chiba, S. Molecular cloning of cDNA for trehalase from the European honeybee, Apis mellifera L., and its heterologous expression in Pichia pastoris (2007), Biosci. Biotechnol. Biochem., 71, 2256-2265.
[Jorge 2007] Jorge, C.D.; Sampaio, M.M.; Hreggvidsson, G.O.; Kristjanson, J.K.; Santos, H. A highly thermostable trehalase from the thermophilic bacterium Rhodothermus marinus (2007), Extremophiles, 11, 115-122.
[Carroll 2007] Carroll, J.D.; Pastuszak, I.; Edavana, V.K.; Pan, Y.T.; Elbein, A.D. A novel trehalase from Mycobacterium smegmatis - purification, properties, requirements (2007), FEBS J., 274, 1701-1714.
[Jorge 2008] Jorge, C.D.; Fonseca, L.L.; Boos, W.; Santos, H. Role of periplasmic trehalase in uptake of trehalose by the thermophilic bacterium Rhodothermus marinus (2008), J. Bacteriol., 190, 1871-1878.
[Zhao 2006] Zhao, H.; Charnley, A.K.; Wang, Z.; Yin, Y.; Li, Z.; Li, Y.; Cao, Y.; Peng, G.; Xia, Y. Identification of an extracellular acid trehalase and its gene involved in fungal pathogenesis of Metarhizium anisopliae (2006), J. Biochem., 140, 319-327.
[Huang 2006] Huang, J.; Furusawa, T.; Sadakane, K.; Sugimura, Y. Purification and properties of two types of soluble trehalases from embryonic larvae of the silkworm, Bombyx mori (2006), J. Insect Biotechnol. Sericol., 75, 1-8.
[Vicente-Soler 2007] Vicente-Soler, J.; Soto, T.; Madrid, M.; Nunez, A.; Cansado, J.; Gacto, M. Solubilization and characterization of a cell wall-bound trehalase from ascospores of the fission yeast Schizosaccharomyces pombe (2007), Microbiol. Res., 164, 304-311.
[Liu 2007] Liu, Y.; Wang, Z.; Yin, Y.; Cao, Y.; Zhao, H.; Xia, Y. Expression, purification, and characterization of recombinant Metarhizium anisopliae acid trehalase in Pichia pastoris (2007), Protein Expr. Purif., 54, 66-72.
[Yoshida 2009] Yoshida, T.; Sakamoto, T. Water-stress induced trehalose accumulation and control of trehalase in the cyanobacterium Nostoc punctiforme IAM M-15 (2009), J. Gen. Appl. Microbiol., 55, 135-145.
[Silva 2009] Silva, M.C.; Ribeiro, A.F.; Terra, W.R.; Ferreira, C. Sequencing of Spodoptera frugiperda midgut trehalases and demonstration of secretion of soluble trehalase by midgut columnar cells (2009), Insect Mol. Biol., 18, 769-784.
[Jin 2009] Jin, L.; Zheng, Y. Inhibitory effects of validamycin compounds on the termites trehalase (2009), Pestic. Biochem. Physiol., 95, 28-32.
[Cardona 2010] Cardona, F.; Goti, A.; Parmeggiani, C.; Parenti, P.; Forcella, M.; Fusi, P.; Cipolla, L.; Roberts, S.M.; Davies, G.J.; Gloster, T.M. Casuarine-6-O-alpha-D-glucoside and its analogues are tight binding inhibitors of insect and bacterial trehalases (2010), Chem. Commun. (Camb. ), 46, 2629-2631.
[Forcella 2010] Forcella, M.; Cardona, F.; Goti, A.; Parmeggiani, C.; Cipolla, L.; Gregori, M.; Schirone, R.; Fusi, P.; Parenti, P. A membrane-bound trehalase from Chironomus riparius larvae: purification and sensitivity to inhibition (2010), Glycobiology, 20, 1186-1195.
[Silva 2010] Silva, M.C.; Terra, W.R.; Ferreira, C. The catalytic and other residues essential for the activity of the midgut trehalase from Spodoptera frugiperda (2010), Insect Biochem. Mol. Biol., 40, 733-741.
[Ujita 2011] Ujita, M.; Yamanaka, M.; Maeno, Y.; Yoshida, K.; Ohshio, W.; Ueno, Y.; Banno, Y.; Fujii, H.; Okumura, H. Expression of active and inactive recombinant soluble trehalase using baculovirus-silkworm expression system and their glycan structures (2011), J. Biosci. Bioeng., 111, 22-25.
[Liu 2011] Liu, Q.; Ying, S.H.; Feng, M.G. Characterization of Beauveria bassiana neutral trehalase (BbNTH1) and recognition of crucial stress-responsive elements to control its expression in response to multiple stresses (2011), Microbiol. Res., 166, 282-293.
[Lahiri 2012] Lahiri, S.; Basu, A.; Sengupta, S.; Banerjee, S.; Dutta, T.; Soren, D.; Chattopadhyay, K.; Ghosh, A.K. Purification and characterization of a trehalase-invertase enzyme with dual activity from Candida utilis (2012), Arch. Biochem. Biophys., 522, 90-99.
[Cipolla 2014] Cipolla, L.; Sgambato, A.; Forcella, M.; Fusi, P.; Parenti, P.; Cardona, F.; Bini, D. N-Bridged 1-deoxynojirimycin dimers as selective insect trehalase inhibitors (2014), Carbohydr. Res., 389, 46-49.
[Gomez 2013] Gomez, A.; Cardoso, C.; Genta, F.A.; Terra, W.R.; Ferreira, C. Active site characterization and molecular cloning of Tenebrio molitor midgut trehalase and comments on their insect homologs (2013), Insect Biochem. Mol. Biol., 43, 768-780.
[Kord 2013] Kord, M.; Youssef, E.; Ahmed, H.; Qaid, E. Purification and characterization of trehalase from seeds of chickpea (Cicer arietinum L.) (2013), Turk. J. Biol., 37, 661-669.
[Cardello 1994] Cardello, L.; Terenzi, H. F.; Jorge, J. A. A cytosolic trehalase from the thermophilic fungus Humicola grisea var. thermoidea (1994), Microbiology, 140, 1671-1677.
[Kadowaki 1996b] Kadowaki, M.K.; Polizeli, M.L.; Terenzi, H.F.; Jorge, J.A. Characterization of trehalase activities from the thermophilic fungus Scytalidium thermophilum (1996), Biochim. Biophys. Acta, 1291, 199-205 .
[Maicas 2016] Maicas, S.; Guirao-Abad, J.; Argüelles, J. Yeast trehalases Two enzymes, one catalytic mission (2016), Biochim. Biophys. Acta, 1860, 2249-2254 .
[Cheng 2016] Cheng, Q.; Gao, H.; Hu, N. A trehalase from Zunongwangia sp. characterization and improving catalytic efficiency by directed evolution (2016), BMC Biotechnol., 16, 9 .
[Adhav 2019] Adhav, A.; Harne, S.; Bhide, A.; Giri, A.; Gayathri, P.; Joshi, R. Mechanistic insights into enzymatic catalysis by trehalase from the insect gut endosymbiont Enterobacter cloacae (2019), FEBS J., 286, 1700-1716 .
[Adhav 2018] Adhav, A.S.; Kokane, S.R.; Joshi, R.S. Functional characterization of Helicoverpa armigera trehalase and investigation of physiological effects caused due to its inhibition by validamycin A formulation (2018), Int. J. Biol. Macromol., 112, 638-647 .
[Ai 2018b] Ai, D.; Cheng, S.; Chang, H.; Yang, T.; Wang, G.; Yu, C. Gene cloning, prokaryotic expression, and biochemical characterization of a soluble trehalase in Helicoverpa armigera Huebner (Lepidoptera Noctuidae) (2018), J. Insect Sci., 18, 22 .
[Sakaguchi 2020] Sakaguchi, M. Diverse and common features of trehalases and their contributions to microbial trehalose metabolism (2020), Appl. Microbiol. Biotechnol., 104, 1837-1847.